Pathway figure: Tumor-associated macrophage (TAM) function in the ovarian cancer tumor microenvironment (TME) and examples of therapeutic strategies
Paper: The Crowded Crosstalk between Cancer Cells and Stromal Microenvironment in Gynecological Malignancies: Biological Pathways and Therapeutic Implication. Rosalba De Nola, et al. Int J Mol Sci. 2019 May;20(10):2401. PMC6567055, F1
Possible Homo sapiens genes, matched automatically to the figure's text: CCL22, TAM, SIRPA, ICAM1, CCL2, CD47, CCL18, IL10
Possible Mus musculus genes, matched automatically to the figure's text: Ccl22, Sirpa, Ccl2, Csf1, Cd47, Il10

Caption: Tumor-associated macrophage (TAM) function in the ovarian cancer tumor microenvironment (TME) and examples of therapeutic strategies. Multiple mediators (such as IL10, IL6, TGFβ, PUFAs, etc.) in the TME determine the activation state and function of TAMs. In response to these triggers, TAMs produce a plethora of tumor-promoting soluble factors (such as VEGF, CCL22, CCL18, etc.) and extracellular vehicles (Evs) and probably supply metabolic support to cancer cells. TAMs provide matrix support and growth factors also in the core of the tumor spheroids, which are stabilized by ICAM-1. During ovarian cancer progression, tumor cells detach from the primary tumor and interact with TAMs to survive in the ascitic fluid as free-floating spheroids. Blocking key macrophage pathways influences the tumorigenic and immunosuppressive activities of TAMs, providing tools for the development of novel therapies to be combined with classical chemotherapy for gynecologic cancers. Inhibiting the PD-L1/2 immune checkpoint pathway results in reactivation of T cells. Re-activation of phagocytosis and promotion of M2 to M1-like phenotype shift are achieved by inhibiting the CD47 and CSF-1R pathways, respectively. Furthermore, inhibitors of chemokines (such as CCL2) involved in the recruitment of monocytes can prevent TAMs differentiation and accumulation within the TME, thereby reducing tumor growth and dissemination.
